MNXR202976: reaction in the MetaNetX namespace

Reaction: taurocholate (MNXM1104296) + L-alanine (MNXM1105732) = L-alanocholate (MNXM1410629) + taurine (MNXM282)
Mass and charge balanced.
Compounds:
- taurocholate (MNXM1104296; chebi:36257), C26H44NO7S, charge -1, SMILES C[C@H](CCC(=O)NCCS(=O)(=O)[O-])[C@H]1CC[C@H]2[C@@H]3[C@H](O)C[C@@H]4C[C@H](O)CC[C@]4(C)[C@H]3C[C@H](O)[C@]12C
- L-alanine (MNXM1105732; chebi:57972), C3H7NO2, charge 0, SMILES C[C@H]([NH3+])C(=O)[O-]
- L-alanocholate (MNXM1410629; chebi:229710), C27H44NO6, charge -1, SMILES C[C@H](NC(=O)CC[C@@H](C)[C@H]1CC[C@H]2[C@@H]3[C@H](O)C[C@@H]4C[C@H](O)CC[C@]4(C)[C@H]3C[C@H](O)[C@]12C)C(=O)[O-]
- taurine (MNXM282; chebi:507393), C2H7NO3S, charge 0, SMILES [NH3+]CCS(=O)(=O)[O-]

The same reaction in each source database:
- Rhea 79135: taurocholate + L-alanine = L-alanocholate + taurine
